MTCH1: innate immunity interactions
Curated in InnateDB. Organism: Homo sapiens.

- SMAD2 interacts with MTCH1 (physical association). tandem affinity purification, keratinocyte, keratinocyte cell line, PMID 18729074